Curated chemical-gene interactions, Comparative Toxicogenomics Database
Organism: Danio rerio

The compound results in decreased expression of mRNA:
- adra2c, agt, arhgef9b, eif3i, mt2, mttp, nppa, sox18, tnni1c, urp2 (PMID 29596928)

The compound results in increased expression of mRNA:
- htr7a, itgb3b, mb, npy4r, sema3e (PMID 29596928)

Effects on cell and tissue processes:
- the compound results in increased negative regulation of heart rate, in Heart (PMID 29596928)

Compound: Cefepime (MeSH D000077723)
